Reaction: 1D-myo-inositol 2,4-bisphosphate (MNXM11291) + H2O (WATER) = 4 H(+) (MNXM1) + 1D-myo-inositol 2-phosphate (MNXM8031) + phosphate (MNXM9)
Mass and charge balanced.
Compounds:
- 1D-myo-inositol 2,4-bisphosphate (MNXM11291; chebi:133416), C6H14O12P2, charge 0, SMILES O=P(O)(O)O[C@@H]1[C@@H](O)[C@@H](OP(=O)(O)O)[C@@H](O)[C@H](O)[C@H]1O
- H2O (WATER; mnx:WATER), H2O, charge 0, SMILES [H]O[H]
- H(+) (MNXM1; mnx:PROTON), H, charge 1, SMILES [H+]
- 1D-myo-inositol 2-phosphate (MNXM8031; chebi:84142), C6H11O9P, charge -2, SMILES O=P([O-])([O-])O[C@@H]1[C@H](O)[C@@H](O)[C@H](O)[C@@H](O)[C@@H]1O
- phosphate (MNXM9; chebi:43474), HO4P, charge -2, SMILES [H]OP(=O)([O-])[O-]

The same reaction in each source database:
- MetaCyc: D-myo-inositol (2,4) bisphosphate + H2O => 1D-myo-inositol 2-monophosphate + phosphate
- ModelSEED: H2O + 1D-myo-inositol (2,4) bisphosphate = Phosphate + 1D-myo-inositol (2) monophosphate

Names: RXN-7305.c; RXN-7305; reac_929; multiple inositol-polyphosphate phosphatase
EC numbers: 3.1.3.62 (multiple inositol-polyphosphate phosphatase)
Source identifiers: MetaCyc RXN-7305, ModelSEED rxn24283, ModelSEED rxn30903
MetaNetX MNXR121935
